SynGO synapse annotation of RELA
Organism: Homo sapiens
Type: Gene Ontology causal activity model
Rationale: Over expression of EGFP-p65 allowed the investigation of the protein redistribution from the dendritic brunch to the nucleus using a FRAP approach. Following photobleaching of a dendritic segment, authors observed fluorescence recovery which was unidirectional and triggered only by NMDA application. Accordingly, photobleaching of the somatic region shows a significant recovery after NMDA application, different from the recovery observed under basal conditions.. Experimental description: Dissociated primary hippocampal cultures were prepared from postnatal P1 mice. There is no information whatsoever about the origin of the p65 sequence they used for their clones. 24/01/2018 Pim - Authors contacted for species information (dd 24/01/2018 [e-mail address]). Aswer via phone: "human"
Gene products: RELA

Annotated activities:
1. activity of RELA [PMID 12947408]
   part of: postsynapse to nucleus signaling pathway (occurs in glutamatergic synapse (part of hippocampal formation)) [PMID 12947408]